Pathway: glycerophospholipid metabolism
Organism: Methanoregula boonei (strain DSM 21154 / JCM 14090 / 6A8)

Class: Membrane lipid metabolism

Member: Geranylgeranylglyceryl phosphate synthase, gene Mboo_0860, UniProt A7I6L7, EC 2.5.1.41
  sn-glycerol 1-phosphate + (2E,6E,10E)-geranylgeranyl diphosphate = sn-3-O-(geranylgeranyl)glycerol 1-phosphate + diphosphate [RHEA:23404]
  Cofactors: Mg(2+)
  Location: Cytoplasm
  Evidence for the pathway: by sequence model
Member: Digeranylgeranylglyceryl phosphate synthase, gene Mboo_1843, UniProt A7I9E7, EC 2.5.1.42
  sn-3-O-(geranylgeranyl)glycerol 1-phosphate + (2E,6E,10E)-geranylgeranyl diphosphate = 2,3-bis-O-(geranylgeranyl)-sn-glycerol 1-phosphate + diphosphate [RHEA:18109]
  Cofactors: Mg(2+)
  Location: Cell membrane; Multi-pass membrane protein
  Function: Prenyltransferase that catalyzes the transfer of the geranylgeranyl moiety of geranylgeranyl diphosphate (GGPP) to the C2 hydroxyl of (S)-3-O-geranylgeranylglyceryl phosphate (GGGP). This reaction is the second ether-bond-formation step in the biosynthesis of archaeal membrane lipids.
  Evidence for the pathway: by sequence model
Member: Digeranylgeranylglycerophospholipid reductase, gene Mboo_1945, UniProt A7I9P9, EC 1.3.7.11
  a 2,3-bis-O-(geranylgeranyl)-sn-glycerol 1-phospholipid + 8 reduced 2[4Fe-4S]-[ferredoxin] + 16 H(+) => a 2,3-bis-O-phytanyl-sn-glycerol 1-phospholipid + 8 oxidized 2[4Fe-4S]-[ferredoxin] [RHEA:54324]
  2,3-bis-O-(geranylgeranyl)-sn-glycerol 1-phosphate + 8 reduced 2[4Fe-4S]-[ferredoxin] + 16 H(+) => 2,3-bis-O-(phytanyl)-sn-glycerol 1-phosphate + 8 oxidized 2[4Fe-4S]-[ferredoxin] [RHEA:36159]
  a 2,3-bis-O-(geranylgeranyl)-sn-glycerol 1-phospholipid + 8 AH2 => a 2,3-bis-O-phytanyl-sn-glycerol 1-phospholipid + 8 A [RHEA:64376]
  CDP-2,3-bis-O-(geranylgeranyl)-sn-glycerol + 8 AH2 => CDP-2,3-bis-O-(phytanyl)-sn-glycerol + 8 A [RHEA:84207]
  archaetidylserine + 8 AH2 => 2,3-bis-O-phytanyl-sn-glycero-3-phospho-L-serine + 8 A [RHEA:84215]
  Cofactors: FAD
  Function: Is involved in the reduction of 2,3-digeranylgeranylglycerophospholipids (unsaturated archaeols) into 2,3-diphytanylglycerophospholipids (saturated archaeols) in the biosynthesis of archaeal membrane lipids. Catalyzes the formation of archaetidic acid (2,3-di-O-phytanyl-sn-glyceryl phosphate) from 2,3-di-O-geranylgeranylglyceryl phosphate (DGGGP) via the hydrogenation of each double bond of the isoprenoid chains. Is also probably able to reduce double bonds of geranyl groups in CDP-2,3-bis-O-(geranylgeranyl)-sn-glycerol and archaetidylserine, thus acting at various stages in the biosynthesis of archaeal membrane lipids.
  Evidence for the pathway: by sequence model
Member: CDP-archaeol synthase, gene carS (Mboo_0842), UniProt A7I6J9, EC 2.7.7.67
  2,3-bis-O-(geranylgeranyl)-sn-glycerol 1-phosphate + CTP + H(+) = CDP-2,3-bis-O-(geranylgeranyl)-sn-glycerol + diphosphate [RHEA:25690]
  Cofactors: Mg(2+)
  Location: Cell membrane; Multi-pass membrane protein
  Function: Catalyzes the formation of CDP-2,3-bis-(O-geranylgeranyl)-sn-glycerol (CDP-archaeol) from 2,3-bis-(O-geranylgeranyl)-sn-glycerol 1-phosphate (DGGGP) and CTP. This reaction is the third ether-bond-formation step in the biosynthesis of archaeal membrane lipids.
  Evidence for the pathway: by sequence model
Member: Glycerol-1-phosphate dehydrogenase [NAD(P)+], gene egsA (Mboo_1960), UniProt A7I9R4, EC 1.1.1.261
  sn-glycerol 1-phosphate + NAD(+) = dihydroxyacetone phosphate + NADH + H(+) [RHEA:21412]
  sn-glycerol 1-phosphate + NADP(+) = dihydroxyacetone phosphate + NADPH + H(+) [RHEA:21416]
  Cofactors: Zn(2+)
  Location: Cytoplasm
  Evidence for the pathway: by sequence model
